MNXR171933: reaction in the MetaNetX namespace

Reaction: H(+) (MNXM1) + O2 (MNXM735438) + NADPH (MNXM738702) + ilicicolin C (MNXM748309) = NADP(+) (MNXM5) + ascochlorin (MNXM748310) + 2 H2O (WATER)
Mass and charge balanced.

The same reaction in each source database:
- Rhea 63100: ilicicolin C + NADPH + O2 + H(+) = ascochlorin + NADP(+) + 2 H2O
